Organism: Homo sapiens

Regulation collected from pathway and interaction resources:
AR (Androgen receptor) regulates transcription of [this gene product] [HTRIdb; PMID 20610535]
FOXP3 (Forkhead box protein P3) regulates transcription of [this gene product] [HTRIdb; PMID 20554955]
STAT1 (Signal transducer and activator of transcription 1-alpha/beta) induces transcription of [this gene product] [DoRothEA-A, ORegAnno, PAZAR, DoRothEA confidence A; PMID 22951020]

Intercellular roles and location: intracellular

Target: PPIP5K2
Identifier: O43314
Protein name: Inositol hexakisphosphate and diphosphoinositol-pentakisphosphate kinase 2